Organism: Homo sapiens

Regulation collected from pathway and interaction resources:
Signalling regulators without a cited paper, each activates [this gene product]: MAPK1, MAPK3, PLCG1, PLCG2 [Wang]

Intercellular roles and location: ecm, extracellular, intracellular, plasma membrane, receptor, secreted, secreted enzyme, transmembrane

Target: PLA2G2F
Identifier: Q9BZM2
Protein name: Group IIF secretory phospholipase A2